Pathway: pyrroloquinoline quinone biosynthesis
Organism: Acinetobacter baylyi (strain ATCC 33305 / BD413 / ADP1)

Class: Cofactor biosynthesis

Member: Coenzyme PQQ synthesis protein A, gene pqqA (ACIAD2503), UniProt Q6F9J3
  Function: Required for coenzyme pyrroloquinoline quinone (PQQ) biosynthesis. PQQ is probably formed by cross-linking a specific glutamate to a specific tyrosine residue and excising these residues from the peptide.
  Evidence for the pathway: by sequence model
Member: Coenzyme PQQ synthesis protein B, gene pqqB (ACIAD2504), UniProt Q6F9J2
  Function: May be involved in the transport of PQQ or its precursor to the periplasm, in association with PQQ biosynthesis, but is not absolutely required for this synthesis.
Member: Pyrroloquinoline-quinone synthase, gene pqqC (ACIAD2505), UniProt Q6F9J1, EC 1.3.3.11
  6-(2-amino-2-carboxyethyl)-7,8-dioxo-1,2,3,4,7,8-hexahydroquinoline-2,4-dicarboxylate + 3 O2 = pyrroloquinoline quinone + 2 H2O2 + 2 H2O + H(+) [RHEA:10692]
  Evidence for the pathway: by sequence model
Member: PqqA binding protein, gene pqqD (ACIAD2506), UniProt Q6F9J0
  Function: Functions as a PqqA binding protein and presents PqqA to PqqE, in the pyrroloquinoline quinone (PQQ) biosynthetic pathway.
  Evidence for the pathway: by sequence model
Member: PqqA peptide cyclase, gene pqqE (ACIAD2507), UniProt Q6F9I9, EC 1.21.98.4
  [PQQ precursor protein] + S-adenosyl-L-methionine = E-Y cross-linked-[PQQ precursor protein] + 5'-deoxyadenosine + L-methionine + H(+) [RHEA:56836]
  Cofactors: [4Fe-4S] cluster
  Evidence for the pathway: by sequence model
